p-Hydroxyphenylacetothiohydroximate
KEGG compound C17239

Properties:
  Formula: C8H9NO2S
  Exact mass: 183.0354
  Mol weight: 183.23

Reactions:
  S-(Hydroxyphenylacetothiohydroximoyl)-L-cysteine + H2O <=> p-Hydroxyphenylacetothiohydroximate + Pyruvate + Ammonia (R08660, EC 4.4.1.-)
  p-Hydroxyphenylacetothiohydroximate + UDP-glucose <=> p-Hydroxybenzyldesulphoglucosinolate + UDP (R08661, EC 2.4.1.195)

Pathways:
  2-Oxocarboxylic acid metabolism (map01210)

Cross-references:
  PubChem: 96023647
  ChEBI: 80981
  NIKKAJI: J2.806.196J
